lactate racemase nickel cofactor biosynthesis

Organisms with evidence: Lactiplantibacillus plantarum
Source: MetaCyc
The source copy stores no step order; order and directions below are inferred from shared metabolites.

Identifier: PWY-7928
Synonyms: pyridinium-3-thioamide-5-thiocarboxylate mononucleotide Ni pincer complex biosynthesis; nickel pincer cofactor biosynthesis
Pathway class: Enzyme Cofactor Biosynthesis
Expected taxonomic range: Bacteria

Steps:
1. nicotinate adenine dinucleotide + hydrogencarbonate => pyridin-1-ium-3,5-dicarboxylate mononucleotide + AMP + 2 H+ (EC 2.5.1.143; RXN-19042)
   enzyme: pyridinium-3,5-biscarboxylic acid mononucleotide synthase [Lactobacillus plantarum], encoded by larB (lp_0105); cofactors: Mg2+
2. ATP + pyridin-1-ium-3,5-dicarboxylate mononucleotide + H+ => diphosphate + 5-carboxy-1-(5-O-phospho-β-D-ribofuranosyl)pyridin-1-ium-3-carbonyl adenylate (RXN-19043)
   enzyme: pyridinium-3,5-biscarboxylic acid mononucleotide sulfurtransferase [Lactobacillus plantarum], encoded by larE (lp_0109)
3. a [LarE]-L-cysteine + 5-carboxy-1-(5-O-phospho-β-D-ribofuranosyl)pyridin-1-ium-3-carbonyl adenylate => a [LarE]-S-[5-carboxy-1-(5-O-phosphono-β-D-ribofuranosyl)pyridin-1-ium-3-carbonyl]-L-cysteine + AMP + H+ (RXN-19044)
   enzyme: pyridinium-3,5-biscarboxylic acid mononucleotide sulfurtransferase [Lactobacillus plantarum], encoded by larE (lp_0109)
4. a [LarE]-S-[5-carboxy-1-(5-O-phosphono-β-D-ribofuranosyl)pyridin-1-ium-3-carbonyl]-L-cysteine => a [LarE]-dehydroalanine + pyridin-1-ium-3-carboxylate-5-thiocarboxylate mononucleotide (RXN-19045)
   enzyme: pyridinium-3,5-biscarboxylic acid mononucleotide sulfurtransferase [Lactobacillus plantarum], encoded by larE (lp_0109)
5. ATP + pyridin-1-ium-3-carboxylate-5-thiocarboxylate mononucleotide + H+ => 1-(5-O-phospho-β-D-ribofuranosyl)-5-(sulfanylcarbonyl)pyridin-1-ium-3-carbonyl adenylate + diphosphate (RXN-19047)
   enzyme: pyridinium-3,5-biscarboxylic acid mononucleotide sulfurtransferase [Lactobacillus plantarum], encoded by larE (lp_0109)
6. a [LarE]-L-cysteine + 1-(5-O-phospho-β-D-ribofuranosyl)-5-(sulfanylcarbonyl)pyridin-1-ium-3-carbonyl adenylate => a [LarE]-S-[1-(5-O-phosphono-β-D-ribofuranosyl)-5-(sulfanylcarbonyl)pyridin-1-ium-3-carbonyl]-L-cysteine + AMP + H+ (RXN-19048)
   enzyme: pyridinium-3,5-biscarboxylic acid mononucleotide sulfurtransferase [Lactobacillus plantarum], encoded by larE (lp_0109)
7. a [LarE]-S-[1-(5-O-phosphono-β-D-ribofuranosyl)-5-(sulfanylcarbonyl)pyridin-1-ium-3-carbonyl]-L-cysteine => a [LarE]-dehydroalanine + pyridin-1-ium-3,5-bisthiocarboxylate mononucleotide (RXN-19049)
   enzyme: pyridinium-3,5-biscarboxylic acid mononucleotide sulfurtransferase [Lactobacillus plantarum], encoded by larE (lp_0109)
8. Ni2+ + pyridin-1-ium-3,5-bisthiocarboxylate mononucleotide => pyridin-1-ium-3-thioamide-5-thiocarboxylate mononucleotide Ni pincer complex + 2 H+ (EC 4.99.1.12; RXN-19051)
   enzyme: pyridinium-3,5-bisthiocarboxylic acid mononucleotide nickel chelatase [Lactobacillus plantarum], encoded by larC1 (lp_0106/lp_0107)

Genes (3): larB, larE, larC1
